(2E)-decenedioyl-CoA (cpd40703) in ModelSEED biochemistry

formula C31H45N7O19P3S, charge -5; SMILES CC(C)(COP(=O)([O-])OP(=O)([O-])OC[C@H]1O[C@@H](n2cnc3c(N)ncnc32)[C@H](O)[C@@H]1OP(=O)([O-])[O-])[C@@H](O)C(=O)NCCC(=O)NCCSC(=O)/C=C/CCCCCCC(=O)[O-]; InChIKey JHQDYQPTIXKJBS-KWJGNTRJSA-I

Synonyms: 3'-phosphonatoadenosine 5'-{3-[(3R)-4-({3-[(2-{[(2E)-9-carboxylatonon-2-enoyl]sulfanyl}ethyl)amino]-3-oxopropyl}amino)-3-hydroxy-2,2-dimethyl-4-oxobutyl] diphosphate}; trans-2-decenedioyl-coenzyme A(5-)

ChEBI 76347

Formed in:
- O2 + decanedioyl-CoA => H2O2 + (2E)-decenedioyl-CoA (rxn50940)
- Sulfur-Acceptors + decanedioyl-CoA <=> 2 H+ + Donor-H2 + (2E)-decenedioyl-CoA (rxn51145)
Consumed in:
- H2O + (2E)-decenedioyl-CoA <=> (3S)-hydroxydecanedioyl-CoA (rxn50941)